Protein network and Netrin-DCC pathway analysis
PMC9629834

Possible Homo sapiens genes, matched automatically to the figure's text: PURA, SLC6A1, GNAO1, NFATC2, SYNGAP1, STXBP1, CDKL5, CDK15, NTN1, DCC, PTK2, DNM1, SRC, SNAP25, UNC5C, NCK1, PAK3, PTPN11, CDC42, RHOA, RAC1, ABLIM1, ROCK2, CAMK2D, CAMK2B, GRIA1, PLCG1, CAMK2A, CAMK2G, NSF, TSPAN7, AP2B1, PRKCG, AP2M1, PRKCB, AP2A2, AP2S1, AP2A1
